Pathway figure: DFT Study on the Biosynthesis of Verrucosane Diterpenoids and Mangicol Sesterterpenoids: Involvement of Secondary-Carbocation-Free Reaction Cascades
Paper: DFT Study on the Biosynthesis of Verrucosane Diterpenoids and Mangicol Sesterterpenoids: Involvement of Secondary-Carbocation-Free Reaction Cascades. Hajime Sato, et al. JACS Au. 2021 Aug 23;1(8):1231-1239. PMC8397367, F3

Caption: Results of a DFT evaluation of (A) the whole biosynthetic pathway and (B) the energy diagram of verrucosane. IM stands for intermediate. TS stands for transition state. Potential energies (kcal mol–1, Gibbs free energies calculated at the mPW1PW91/6-31+G(d,p) level based on M06-2X/6-31+G(d,p) geometries) relative to IM0 are shown in parentheses.
